New Look of EBV LMP1 Signaling Landscape
New Look of EBV LMP1 Signaling Landscape. Ling Wang, et al. Cancers (Basel). 2021 Nov;13(21):5451. PMC8582580, F3

An updated LMP1 signaling pathway. The involvement of LUBAC, LIMD1 and p62 in the LMP1 signal transduction is shown. LIMD1 expression is induced by NFκB and IRF4, and p62 expression is induced by NFκB and NRF2. The induction of p62-mediated selective autophagy and the activation of NRF2-mediated antioxidative defense by LMP1 signaling are shown.

Automatic matches of the figure's words to Homo sapiens gene names (unchecked): CTNNB1, IRF4, IRF7, LIMD1, MIR155, GBP1, TRADD, TRAF2, RNF31, JAK3, TRAF5, HIF1A, TAB2, IRAK1
Automatic matches of the figure's words to Mus musculus gene names (unchecked): Ctnnb1, Irf4, Irf7, Src, Limd1, Mir155, Mir146, Rip, Tradd, Traf2, Rnf31, Jak3, Traf5, Hif1a, Tab2, Irak1
